Organism: Escherichia coli K-12 MG1655
Source: RegulonDB 14.5
Location: 3933351-3939219, forward strand
Promoter sequences: the transcription start is the capital letter

Genes in order:
1. rbsD (b3748): D-ribose pyranase
2. rbsA (b3749): ribose ABC transporter ATP binding subunit
3. rbsC (b3750): ribose ABC transporter membrane subunit
4. rbsB (b3751): ribose ABC transporter periplasmic binding protein
5. rbsZ (b4804): small regulatory RNA RbsZ
6. rbsK (b3752): ribokinase
7. rbsR (b3753): DNA-binding transcriptional dual regulator RbsR

Transcription units:
- rbsD, rbsA, rbsC, rbsB, rbsZ, rbsK, rbsR, from promoter rbsDp (sigma70), start -29 from rbsD, sequence atcacatttccgtaacgtcacgatggttttcccaactcagtcaggattaaactgtgggtcAgcgaaacgtttcgctgatgg; activated by CRP-cyclic-AMP; repressed by RbsR, DsrA, GcvB. Weak evidence, PMID 3011793, 7686882, 30497599, 23651393.

Operon: rbsDACBZKR
